CCDC6 (coiled-coil domain containing 6)
Signalling relations curated in SPIKE. Organism: Homo sapiens.

- Interacts with: PPP4C (Y2H) [PMID 17145710, 17353931]